Target: DHRS7B
Organism: Homo sapiens
Identifier: Q6IAN0
Protein name: Peroxisomal reductase activating PPAR-gamma

Regulation collected from pathway and interaction resources:
AR (Androgen receptor) regulates transcription of DHRS7B [HTRIdb; PMID 20610535]
Binding partners, no direction known: MED19 [HPRD, SPIKE; PMID 16169070, 17145710]

Intercellular roles and location: intracellular, transmembrane, transmembrane predicted